Organism: Mus musculus

Ligands in cell-cell communication lists:
Ptpn6 (Tyrosine-protein phosphatase non-receptor type 6): listed by LIANA mouse consensus

Receptor: Clec12a
Protein name: C-type lectin domain family 12 member A